A KEGG ortholog group

[Pathways]
  EGFR tyrosine kinase inhibitor resistance (map01521)
  Endocrine resistance (map01522)
  ErbB signaling pathway (map04012)
  Ras signaling pathway (map04014)
  Chemokine signaling pathway (map04062)
  Phospholipase D signaling pathway (map04072)
  Focal adhesion (map04510)
  Natural killer cell mediated cytotoxicity (map04650)
  Neurotrophin signaling pathway (map04722)
  Insulin signaling pathway (map04910)
  Estrogen signaling pathway (map04915)
  Prolactin signaling pathway (map04917)
  Relaxin signaling pathway (map04926)
  Growth hormone synthesis, secretion and action (map04935)
  Alcoholism (map05034)
  Bacterial invasion of epithelial cells (map05100)
  Glioma (map05214)
  Chronic myeloid leukemia (map05220)
  Breast cancer (map05224)
  Hepatocellular carcinoma (map05225)
  Gastric cancer (map05226)

This ortholog is SHC-transforming protein 3.
KEGG ortholog K17448
Symbol: SHC3

[Genes in model organisms]
  Homo sapiens (human): SHC3
  Mus musculus (house mouse): Shc3
  Rattus norvegicus (rat): Shc3
  Danio rerio (zebrafish): shc3

[References]
  Nakamura T et al. N-Shc: a neural-specific adapter molecule that mediates signaling from neurotrophin/Trk to Ras/MAPK pathway. Oncogene 13:1111-21 (1996) PMID:8808684
